Ligand: Vitamin A
Organism: Mus musculus

Receptors in cell-cell communication lists:
Nr2c2 (Nuclear receptor subfamily 2 group C member 2): listed by MEBOCOST; metabolite nuclear receptor
Rara (Retinoic acid receptor alpha): listed by MEBOCOST; metabolite nuclear receptor
Rarb (Retinoic acid receptor beta): listed by MEBOCOST; metabolite nuclear receptor
Rarg (Retinoic acid receptor gamma): listed by MEBOCOST; metabolite nuclear receptor
Rbp1 (Retinol-binding protein 1): listed by MEBOCOST; metabolite transporter
Rbp2 (Retinol-binding protein 2): listed by MEBOCOST; metabolite transporter
Rbp4 (Retinol-binding protein 4): listed by MEBOCOST; metabolite transporter
Stra6 (Receptor for retinol uptake STRA6): listed by MEBOCOST; metabolite transporter; PMID 21782034, 19112531, 25481334, 22665496, 27830501, 32597569, 21704730, 23591992, 26729422, 31956331, 26373900